Possible Homo sapiens genes, matched automatically to the figure's text: APC, CD4, FAS, FADD

Caption: The fate of plasmids and their expressed antigens after electroporation (A); The Fas/FasL signaling pathway and some of the key molecules involved (B).
Paper: Modulation of SIV and HIV DNA Vaccine Immunity by Fas-FasL Signaling. Jiabin Yan, et al. Viruses. 2015 Mar;7(3):1429-1453. PMC4379579, F9
Pathway figure: Fate of plasmids and their expressed antigens after electroporation (A); The Fas/FasL signaling pathway and some of the key molecules involved (B)
